A human disease entry

[Genes]
  HLA-DQA1 (major histocompatibility complex, class II, DQ alpha 1)
  HLA-DQB1 (major histocompatibility complex, class II, DQ beta 1)
  HLA-DR3
  HLA-B8

[Pathways]
  Antigen processing and presentation (hsa04612)

[Drugs]
  Triamcinolone acetonide
  Dexamethasone
  Hydrocortisone sodium succinate
  Prednisolone
  Prednisolone sodium phosphate
  Prednisone
  Methylprednisolone
  Methylprednisolone sodium succinate
  Methylprednisolone acetate
  Dapsone
  Cortisone acetate

The disease described above: Dermatitis herpetiformis
KEGG disease H01362
Category: Immune system disease; Skin disease

Dermatitis herpetiformis (DH) is a chronic, polymorphic, pruritic skin disease that develops mostly in patients with latent gluten-sensitive enteropathy. There is an association with the genotypes HLA DR3, HLA DQw2, found in 80-90% of cases. Owing to the granular immunoglobulin (Ig) A deposition at the tips of the papillary dermis and to the subepidermal blister formation associated with neutrophilic accumulations underlying the basement membrane, DH is considered to be an autoimmune blistering disease.

[Classification]
  Human diseases in ICD-11 classification > 14 Diseases of the skin > Inflammatory dermatoses > Immunobullous diseases of the skin > EB44  Dermatitis herpetiformis

[Cross-references]
  ICD-11: EB44
  ICD-10: L13.0

[References]
  Nakajima K. Recent advances in dermatitis herpetiformis. Clin Dev Immunol 2012:914162 (2012) PMID:22811741 [gene, env_factor]
  Mendes FB et al. Review: dermatitis herpetiformis. An Bras Dermatol 88:594-9 (2013) PMID:24068131 [gene, description, env_factor]
  Karpati S. Dermatitis herpetiformis. Clin Dermatol 30:56-9 (2012) PMID:23674144 [drug]
  Bolotin D and Petronic-Rosic V. Dermatitis herpetiformis. Part II. Diagnosis, management, and prognosis. J Am Acad Dermatol 64:1027-33; quiz 1033-4 (2011) PMID:21571168 [gene, drug]
  Plotnikova N and Miller JL. Dermatitis herpetiformis. Skin Therapy Lett 18:1-3 (2013) PMID:23674144 [drug]
  Caproni M et al. Guidelines for the diagnosis and treatment of dermatitis herpetiformis. J Eur Acad Dermatol Venereol 23:633-8 (2009) PMID:19470076 [drug]
